EC 2.7.1.194: protein-N(pi)-phosphohistidine--L-ascorbate phosphotransferase

Reaction catalysed:
- N(pros)-phospho-L-histidyl-[protein] + L-ascorbate(out) = L-ascorbate 6-phosphate(in) + L-histidyl-[protein]
Other names: L-ascorbate PTS permease
Comments:
- This enzyme is a component (known as enzyme II) of a phosphoenolpyruvate (PEP)-dependent, sugar transporting phosphotransferase system (PTS).
- The system, which is found only in prokaryotes, simultaneously transports its substrate from the periplasm or extracellular space into the cytoplasm and phosphorylates it.
- The phosphate donor, which is shared among the different systems, is a phospho-carrier protein of low molecular mass that has been phosphorylated by EC 2.7.3.9.
- Enzyme II, on the other hand, is specific for a particular substrate, although in some cases alternative substrates can be transported with lower efficiency.
- The reaction involves a successive transfer of the phosphate group to several amino acids within the enzyme before the final transfer to the substrate.
- Formerly EC 2.7.1.69.
Class: Transferases (EC 2.-.-.-) > Transferring phosphorus-containing groups (EC 2.7.-.-) > Phosphotransferases with an alcohol group as acceptor (EC 2.7.1.-)
Rhea reactions: N(pros)-phospho-L-histidyl-[protein] + L-ascorbate(out) = L-ascorbate 6-phosphate(in) + L-histidyl-[protein] (RHEA:42436)

Swiss-Prot proteins (12 in 12 organisms):
- Escherichia coli (strain K12): ulaB (P69822)
- Escherichia coli O157:H7: ulaB (P69823)
- Escherichia coli O6:H1 (strain CFT073 / ATCC 700928 / UPEC): ulaB (Q8FAJ1)
- Mycoplasmoides pneumoniae (strain ATCC 29342 / M129 / Subtype 1) (Mycoplasma pneumoniae): ulaB (Q9EXD8)
- Salmonella choleraesuis (strain SC-B67): ulaB (Q57GJ8)
- Salmonella paratyphi A (strain ATCC 9150 / SARB42): ulaB (Q5PJ47)
- Salmonella typhi: ulaB (Q8Z171)
- Salmonella typhimurium (strain LT2 / SGSC1412 / ATCC 700720): ulaB (Q8ZK89)
- Shigella boydii serotype 4 (strain Sb227): ulaB (Q31TC5)
- Shigella dysenteriae serotype 1 (strain Sd197): ulaB (Q328K3)
- Shigella flexneri: ulaB (Q83P29)
- Shigella sonnei (strain Ss046): ulaB (Q3YUF4)
